hsa-miR-6789-5p
Homo sapiens, miRTarBase

Content: experimentally tested microRNA to target interactions; genes are those of the organism named

Weak evidence from HITS-CLIP, PMID 19536157 (1):
FSTL3

Weak evidence from HITS-CLIP, PMID 22927820 (1):
- PKD1 (polycystin 1, transient receptor potential channel interacting)

Weak evidence from HITS-CLIP, PMID 23313552 (1):
SRSF2

Weak evidence from HITS-CLIP, PMID 23824327 (2):
CCDC121, MTG2

Weak evidence from PAR-CLIP, PMID 20371350 (2):
- LIPG (lipase G, endothelial type)
- SOX4 (SRY-box transcription factor 4)

Weak evidence from PAR-CLIP, PMID 21572407 (2):
- RAF1 (Raf-1 proto-oncogene, serine/threonine kinase)
- HBP1 (HMG-box transcription factor 1)

Weak evidence from PAR-CLIP, PMID 22012620 (1):
MTA3

Weak evidence from PAR-CLIP, PMID 23446348 (1):
- ANKRD52 (ankyrin repeat domain 52)

Weak evidence from PAR-CLIP, PMID 23592263 (5):
- NAA50 (N-alpha-acetyltransferase 50, NatE catalytic subunit)
- TMEM91 (transmembrane protein 91)
- APEX1 (apurinic/apyrimidinic endodeoxyribonuclease 1)
- SETD5 (SET domain containing 5)
- UBQLN4 (ubiquilin 4)

Weak evidence from PAR-CLIP, PMID 23708386 (1):
- MEF2D (myocyte enhancer factor 2D)

Weak evidence from PAR-CLIP, PMID 24398324 (1):
VPS4A

Weak evidence from PAR-CLIP, PMID 26701625 (10):
HMGA1, KMT2B, AGAP1, ASB16, GLIS2, LARP1, GDI1, STIP1, HSP90B1, RNF40

Weak evidence from PAR-CLIP, PMID 27292025 (2):
MDK, IPO7
